MNXR105554: Amino Acid-Polyamine-Organocation (APC)

Reaction: L-cysteine [side 1] + L-methionine [side 2] = L-cysteine [side 2] + L-methionine [side 1]
Mass and charge balanced. Transport between compartments.
Compounds:
- L-cysteine (MNXM738068; chebi:35235), C3H7NO2S, charge 0, SMILES [NH3+][C@@H](CS)C(=O)[O-]
- L-methionine (MNXM738804; chebi:57844), C5H11NO2S, charge 0, SMILES CSCC[C@H]([NH3+])C(=O)[O-]
EC numbers: 2.A.3.8.1

The same reaction in each source database:
- BiGG r1600 (Amino Acid-Polyamine-Organocation (APC)): L-Methionine [cytosol] + L-Cysteine [extracellular] = L-Cysteine [cytosol] + L-Methionine [extracellular]
- Rhea 71055: L-cysteine(out) + L-methionine(in) = L-cysteine(in) + L-methionine(out)
- VMH r1600: L-cysteine [cytosol] + L-methionine [extracellular] => L-cysteine [extracellular] + L-methionine [cytosol]
